Gpr88 (MGI:MGI:1927653)
GO-CAM causal activity model. Organism: Mus musculus.

Annotated activities:
- Gpr88 has G protein-coupled receptor activity [sequence similarity: PMID 11056049]
- Gpr88 acts causally upstream of or within locomotory behavior [mutant phenotype: PMID 23064379]
- Gpr88 acts causally upstream of or within neuromuscular process controlling balance [mutant phenotype: PMID 23064379]
- Gpr88 acts causally upstream of or within neuronal action potential (occurs in medium spiny neuron; occurs in dorsal striatum) [mutant phenotype: PMID 23064379]
- Gpr88 has transmembrane signaling receptor activity [sequence similarity: PMID 11056049]
Other statements:
- Gpr88 (located in cilium) [sequence orthology: PMID 28154160]